Complex: ATL3-SPG31 complex
Species: Homo sapiens
Database: CORUM
Description: REEP1 coimmunoprecipitated with the human atlastin family members, atlastin-1, atlastin-2 and atlastin-3. ATL2 and ATL3 are highly similar to ATL1 in the membrane-spanning regions but divergent in the cytoplasmic C terminus.
Synonyms: ATL3-REEP1 complex
Functions: endoplasmic reticulum organization; microtubule binding
Disease: Hereditary spastic paraplegias
Cell line: in vitro
Purification: coimmunoprecipitation
Reference: PMID 20200447

Subunits (2):
- ATL3 (atlastin GTPase 3): Atlastin-3
- REEP1 (receptor accessory protein 1): Receptor expression-enhancing protein 1
